A KEGG ortholog group

Pathways:
* Maturity onset diabetes of the young (map04950)

Functional classification:
* KEGG Orthology (KO) > Brite Hierarchies > Protein families: genetic information processing > Transcription factors
* Transcription factors > Eukaryotic type > Basic helix-loop-helix (bHLH) > Tal/Twist/Atonal/Hen, Atonal

This ortholog is class A basic helix-loop-helix protein 15.
KEGG ortholog K08040
Symbol: BHLHA15, BHLHB8, MIST1, DIMM

Genes in model organisms:
* Homo sapiens (human): BHLHA15
* Mus musculus (house mouse): Bhlha15
* Drosophila melanogaster (fruit fly): dimm
* Rattus norvegicus (rat): Bhlha15
* Danio rerio (zebrafish): bhlha15

References:
* Lemercier C et al. The basic helix-loop-helix transcription factor Mist1 functions as a transcriptional repressor of myoD. EMBO J 17:1412-22 (1998) PMID:9482738
* Hewes RS et al. The bHLH protein Dimmed controls neuroendocrine cell differentiation in Drosophila. Development 130:1771-81 (2003) doi:10.1242/dev.00404
* Park D et al. The Drosophila basic helix-loop-helix protein DIMMED directly activates PHM, a gene encoding a neuropeptide-amidating enzyme. Mol Cell Biol 28:410-21 (2008) doi:10.1128/MCB.01104-07
